Biosynthesis of caprazamycin, caprazamycin aglycon in Streptomyces sp. MK730-62F2

Organism: Streptomyces sp. MK730-62F2 (NCBI taxon 643403)
Biosynthetic class: other, nucleoside; saccharide, hybrid/tailoring (glycosyltransferase cpz31; glycosyltransferase cpz17)
Locus: FJ490409.1. Evidence linking the locus to the compound: Knock-out studies; Heterologous expression; Enzymatic assays
Annotation: completeness complete, quality questionable.

Compounds
- caprazamycin: C54H89N5O22, 1159.5999 Da; SMILES CCCCCCCCCCCCCC(CC(=O)O[C@H]1CN(C(C(=O)N(C1C(=O)OC)C)[C@H](C2[C@H]([C@H](C(O2)N3C=CC(=O)NC3=O)O)O)OC4[C@@H]([C@@H]([C@H](O4)CN)O)O)C)OC(=O)CC(C)CC(=O)OC5C(C(C(C(O5)C)OC)OC)OC; bioactivity: antibacterial, inhibitor; database ids pubchem:6481472
- caprazamycin aglycon: C45H73N5O18, 971.4951 Da; SMILES O[C@@H]([C@H]1O)[C@@H](CN)O[C@H]1O[C@H](C2[C@@H](O)[C@@H](O)[C@H](N3C=CC(NC3=O)=O)O2)[C@H]4C(N(C)[C@H](C(O)=O)[C@@H](OC(CC(CCCCCCCCCCCCCC)OC(C[C@@H](CC(O)=O)C)=O)=O)CN4C)=O; bioactivity: antibacterial

Caprazamycins are a mixture of derivatives containing different fatty acyl chain lengths, saturation and branching. Non-glycosylated and sulfated derivatives can be found in the extracts too.

Genes, in cluster order
- cpz9 (ACQ63617.1; 348 aa, + strand): AraC family transcriptional regulator. role: regulation
- cpz10 (ACQ63618.1; 182 aa, + strand): beta-hydroxylase. role: scaffold biosynthesis
- cpz11 (ACQ63619.1; 210 aa, + strand): SAM-dependent methyltransferase. role: tailoring
- cpz12 (ACQ63620.1; 189 aa, + strand): TmrB-like kinase
- cpz13 (ACQ63621.1; 441 aa, + strand): amino-cyclopropyl transferase. role: scaffold biosynthesis
- cpz14 (ACQ63622.1; 424 aa, + strand): transaldolase. role: scaffold biosynthesis
- cpz15 (ACQ63623.1; 274 aa, + strand): Fe(II)-dependent UMP dioxygenase. role: scaffold biosynthesis; domain order TauD
- cpz16 (ACQ63624.1; 233 aa, + strand): nucleotidyltransferase. role: precursor biosynthesis; domains LipM
- cpz17 (ACQ63625.1; 377 aa, + strand): glycosyltransferase. role: scaffold biosynthesis
- cpz18 (ACQ63626.1; 424 aa, + strand): aminotransferase. role: scaffold biosynthesis; domain order Aminotran_3
- cpz19 (ACQ63627.1; 460 aa, + strand): pyrimidine-nucleoside phosphorylase. role: scaffold biosynthesis
- cpz20 (ACQ63628.1; 354 aa, + strand): acyl-CoA synthase. predicted role: biosynthetic, additional; domain order AMP-binding
- cpz21 (ACQ63629.1; 500 aa, + strand): acyltransferase. role: scaffold biosynthesis (shown by activity assay)
- cpz22 (ACQ63630.1; 1238 aa, + strand): ABC multidrug resistance transporter. role: transport
- cpz23 (ACQ63631.1; 344 aa, + strand): acyltransferase. role: scaffold biosynthesis
- cpz24 (ACQ63632.1; 598 aa, + strand): hypothetical protein. predicted role: biosynthetic; domains LipU
- cpz25 (ACQ63633.1; 341 aa, + strand): acyl-CoA dehydrogenase. predicted role: biosynthetic; domain order PKS_ER
- cpz26 (ACQ63634.1; 417 aa, + strand): SAM-dependent methyltransferase. role: tailoring
- cpz27 (ACQ63635.1; 192 aa, + strand): TmrB-like kinase
- cpz28 (ACQ63636.1; 396 aa, + strand): sugar O-methyltransferase. role: tailoring
- cpz29 (ACQ63637.1; 265 aa, + strand): sugar O-methyltransferase. role: tailoring
- cpz30 (ACQ63638.1; 419 aa, + strand): sugar O-methyltransferase. role: tailoring
- cpz31 (ACQ63639.1; 396 aa, + strand): rhamnosyltransferase. role: tailoring (shown by activity assay); domains MGT

References: PMID 19351877, PMID 20039253, PMID 20157116, PMID 20418426, PMID 20578003, PMID 16060385, PMID 23912167